EC 1.14.14.131: bursehernin 5'-monooxygenase

Other names: bursehernin 5'-hydroxylase; CYP71CU1
Class: Oxidoreductases (EC 1.-.-.-) > Acting on paired donors, with incorporation or reduction of molecular oxygen. The oxygen incorporated need not be derived from O2 (EC 1.14.-.-) > With reduced flavin or flavoprotein as one donor, and incorporation of one atom of oxygen (EC 1.14.14.-)
Reaction catalysed:
- (-)-bursehernin + reduced [NADPH--hemoprotein reductase] + O2 = (-)-5'-demethylyatein + oxidized [NADPH--hemoprotein reductase] + H2O + H(+)
Rhea reactions: (-)-bursehernin + reduced [NADPH--hemoprotein reductase] + O2 = (-)-5'-demethylyatein + oxidized [NADPH--hemoprotein reductase] + H2O + H(+) (RHEA:49028)
Comments:
- A cytochrome P450 (heme-thiolate) protein characterized from the plant Sinopodophyllum hexandrum.
- The enzyme is involved in the biosynthetic pathway of podophyllotoxin, a non-alkaloid toxin lignan whose derivatives are important anticancer drugs.
- Formerly EC 1.14.13.213.
Cofactors recorded on its proteins: heme (1)
Pathways recorded on its proteins:
- Aromatic compound metabolism; phenylpropanoid biosynthesis (1)

Swiss-Prot proteins (1 in 1 organisms):
- Sinopodophyllum hexandrum (Himalayan may apple) (Podophyllum hexandrum): CYP71CU1 (A0A0N9HTU1)
